Canavanine biosynthesis

Organism: Oryza sativa
Source: Plant Reactome R-OSA-1119444; GO: amino acid biosynthetic process (GO:0008652)

canavanine biosynthesis
Developed by Gramene.org

Parent pathway: Amino acid biosynthesis

Steps in order:

Step 1. homoserine+ammonia->L-canaline
Equation: homoserine + NH3 => L-canaline
Takes place in: cytosol
Where:
  homoserine = L-homoserine
Next: step 2

Step 2. L-canaline+carbamoyl-phosphate->O-ureidohomoserine+phosphate
Equation: L-canaline + CAP => O-ureidohomoserine + Pi
Takes place in: cytosol
Catalyst: Ornithine carbamoyltransferase, ornithine carbamoyltransferase activity (EC 2.1.3.3)
L-canaline is converted into O-ureidohomoserine by enzymatic activity of Ornithine carbamoyltransferase.
Where:
  CAP = carbamoyl phosphate(2-)
  Ornithine carbamoyltransferase = any of aspartate carbamoyltransferase (LOC_OS08G15030.1) (PYRB), ornithine carbamoyltransferase (LOC_OS02G47590) (Os02g0704800)
Next: step 3

Step 3. O-ureidohomoserine+L-aspartate+ATP->canavaninosuccinate+AMP+diphosphate
Equation: O-ureidohomoserine + L-Asp + ATP => canavaninosuccinate + AMP + PPi
Takes place in: cytosol
Catalyst: Argininosuccinate synthase, argininosuccinate synthase activity (EC 6.3.4.5)
O-ureidohomoserine is converted into canavaninosuccinate by enzymatic activity of Argininosuccinate synthase.
Where:
  L-Asp = L-aspartate(1-)
  Argininosuccinate synthase = any of argininosuccinate synthase (LOC_OS11G19770.1), argininosuccinate synthase (LOC_OS12G13320.1) (Os12g0235800)
Next: step 4

Step 4. canavaninosuccinate->canavanine+fumarate
Equation: canavaninosuccinate => canavanine + FUMA
Takes place in: cytosol
Catalyst: argininosuccinate lyase (LOC_OS03G19280.1) (Os03g0305500), argininosuccinate lyase activity (EC 4.3.2.1)
Canavaninosuccinate is converted into canavanine by enzymatic activity of Argininosuccinate lyase.
Where:
  canavanine = L-canavanine
  FUMA = fumarate(2-)

Genes (5): LOC_OS11G19770, Os02g0704800, Os03g0305500, Os12g0235800, PYRB